CPD-17396 (cpd36945) in ModelSEED biochemistry

formula C18H33O2R, charge 0; SMILES *C(=O)CCCCCCC/C=C\C[C@H](O)CCCCCC

Synonyms: a [glycerolipid]-(9Z,12R)-12-hydroxyoctadec-9-enate; a [glycerolipid]-ricinoleate; a [glycerolipid]-ricinoleic acid

MetaCyc CPD-17396

Formed in:
- H+ + RH + 12-hydroxy-9-octadecenoyl-CoA <=> CoA + CPD-17396 (rxn44017)
- O2 + 2 H+ + 2 FERROCYTOCHROME-B5 + Oleoyl-groups <=> H2O + 2 FERRICYTOCHROME-B5 + CPD-17396 (rxn45511)
Consumed in:
- O2 + 2 H+ + 2 FERROCYTOCHROME-B5 + CPD-17396 <=> 2 H2O + 2 FERRICYTOCHROME-B5 + CPD-17397 (rxn46827)